A glycan

[Properties]
- Mass: 2137
- Composition: (D/LGal)1 (Gal)3 (GalNAc)2 (Glc)1 (GlcNAc)3 (LFuc)2

This glycan is (D/LGal)1 (Gal)3 (GalNAc)2 (Glc)1 (GlcNAc)3 (LFuc)2.
KEGG glycan G04217

[Cross-references]
- CCSD
- GlyTouCan: G84144JO
- JCGGDB: JCGG-STR010785
